Receptor: KLK3
Organism: Homo sapiens
Protein name: Prostate-specific antigen

Ligands in cell-cell communication lists:
- A2M (Alpha-2-macroglobulin): listed by NicheNet v2
- SERPINA5 (Plasma serine protease inhibitor): listed by NicheNet v2